Voltage-gated potassium channel subunit beta-2 (gene KCNAB2, UniProt Q27955, BMDBP02619)

Organism: Bos taurus
Type: enzyme
EC: 1.1.1.-
General function: Energy production and conversion
Specific function: Cytoplasmic potassium channel subunit that modulates the characteristics of the channel-forming alpha-subunits (By similarity). Contributes to the regulation of nerve signaling, and prevents neuronal hyperexcitability (By similarity). Promotes expression of the pore-forming alpha subunits at the cell membrane, and thereby increases channel activity (By similarity). Promotes potassium channel closure via a mechanism that does not involve physical obstruction of the channel pore (By similarity). Promotes KCNA4 channel closure (By similarity). Modulates the functional properties of KCNA5 (By similarity). Enhances KCNB2 channel activity (By similarity). Binds NADPH and has NADPH-dependent aldoketoreductase activity (By similarity). Has broad substrate specificity and can catalyze the reduction of methylglyoxal, 9,10-phenanthrenequinone, prostaglandin J2, 4-nitrobenzaldehyde, 4-nitroacetophenone and 4-oxo-trans-2-nonenal (in vitro) (By similarity).

Associated metabolites:
NADP; Potassium